EC 3.1.3.31: nucleotidase (BRENDA)
Class: Hydrolases > Acting on ester bonds > Phosphoric-monoester hydrolases
KEGG pathways: Aminobenzoate degradation; Microbial metabolism in diverse environments; Purine metabolism; Pyrimidine metabolism
BRENDA pathways: degradation of aromatic, nitrogen containing compounds